# ALOX15, arachidonate 15-lipoxygenase (Macaca mulatta)

Lipid-related gene in the LIPID MAPS Proteome Database (LMP013779). Gene ID 709212. UniProt F7EPQ4.

Alternate names: arachidonate 15-lipoxygenase;
Map Location: chromosome:16
Cofactor: Note=Iron. ;
Similarity: Belongs to the lipoxygenase family.
Similarity: Contains PLAT domain.
Similarity: Contains lipoxygenase domain.
KEGG pathways: Arachidonic acid metabolism; Linoleic acid metabolism; Metabolic pathways; Serotonergic synapse
GO function: arachidonate 12-lipoxygenase activity (IEA); arachidonate 15-lipoxygenase activity (IEA); iron ion binding (IEA); phosphatidylinositol-4,5-bisphosphate binding (IEA)
GO process: apoptotic cell clearance (IEA); arachidonic acid metabolic process (IEA); bone mineralization (IEA); cellular response to calcium ion (IEA); cellular response to interleukin-13 (IEA); lipoxin A4 biosynthetic process (IEA); lipoxygenase pathway (IEA); negative regulation of adaptive immune response (IEA); phosphatidylethanolamine biosynthetic process (IEA); positive regulation of ERK1 and ERK2 cascade (IEA); positive regulation of actin filament polymerization (IEA); positive regulation of cell-substrate adhesion (IEA); regulation of engulfment of apoptotic cell (IEA); regulation of peroxisome proliferator activated receptor signaling pathway (IEA); response to endoplasmic reticulum stress (IEA); wound healing (IEA)
GO component: cytosol (IEA); extrinsic component of cytoplasmic side of plasma membrane (IEA); lipid particle (IEA)
Domains: Lipase/lipooxygenase, PLAT/LH2; Lipoxygenase; Lipoxygenase, C-terminal; Lipoxygenase, conserved site; Lipoxygenase, iron binding site; Lipoxygenase, mammalian; PLAT/LH2 domain